EC 1.1.1.156: glycerol 2-dehydrogenase (NADP+) (BRENDA)
Synonyms: DHA oxidoreductase, DHAR, dihydroxy (reduced nicotinamide adenine dinucleotide phosphate) reductase, dihydroxyacetone reductase, dihydroxyacetone reductase (NADPH), GDH4, GLD2, glycerol-2-DH, glycerol:NADP 2-oxidoreductase, dihydroxyacetone forming, NADP-dependent GLDH, NADP-glycerol-2-dehydrogenase, NADPH-DHAR
BRENDA pathways: CDP-diacylglycerol biosynthesis; chorismate metabolism; degradation of sugar acids; degradation of sugar alcohols; lipid metabolism; propanol degradation
KEGG pathways: Biosynthesis of secondary metabolites; Butanoate metabolism; Glycerolipid metabolism; Glycerophospholipid metabolism; Propanoate metabolism; Pyruvate metabolism
MetaCyc pathways: C20,20 CDP-archaeol biosynthesis; C25,25 CDP-archaeol biosynthesis; CDP-diacylglycerol biosynthesis I; CDP-diacylglycerol biosynthesis II; CDP-diacylglycerol biosynthesis III; D-galacturonate degradation IV; D-xylose degradation to ethylene glycol (engineered); acetone degradation I (to methylglyoxal); acetone degradation II (to acetoacetate); acetone degradation III (to propane-1,2-diol); cytidine-5'-diphosphate-glycerol biosynthesis; glucosylglycerol biosynthesis; glycerol degradation II; glycerol degradation V; isopropanol biosynthesis (engineered); methylglyoxal degradation IV; methylglyoxal degradation V

Gimmler, H.; Lotter, G. The intracellular distribution of enzymes of the glycerol cycle in the unicellular alga Dunaliella parva (1982), Z. Naturforsch. C, 37, 1107-1114.
Organisms: Dunaliella parva
Natural substrates and products: glycerol + NADP+ -> dihydroxyacetone + NADPH + H+
Cofactors: NADP+
Source tissue: culture condition:dihydroxyacetone-grown cell; culture condition:glycerol-grown cell

Marshall, J.H.; Kong, Y.C.; Sloan, J.; May, J.W. Purification and properties of glycerol:NADP+ 2-oxidoreductase from Schizisaccharomyces pombe (1989), J. Gen. Microbiol., 135, 697-701.
Organisms: Schizosaccharomyces pombe
Natural substrates and products: glycerol + NADP+ <=> dihydroxyacetone + NADPH + H+
Substrates and products: 1,2,3-butanetriol + NADP+ -> 1,3-dihydroxybutan-2-one + NADPH (18% of the activity compared to glycerol); 1,2-butanediol + NADP+ -> 1-hydroxybutan-2-one + NADPH (19% of the activity compared to glycerol); 1,2-propanediol + NADP+ <=> hydroxyacetone + NADPH (30% of the activity compared to glycerol, low reverse reaction rate); 2,3-butanediol + NADP+ <=> 3-hydroxybutan-2-one + NADPH (25% of the activity compared to glycerol, low reverse reaction rate); propan-2-ol + NADP+ -> acetone + NADPH (very low activity); pyruvaldehyde + NADPH -> lactaldehyde + NADP+ (very low activity)
Cofactors: NADP+ (can not be replaced by NAD+)
Inhibitors (-): 2-mercaptoethanol (80% inhibition at 1 mM); 8-hydroxyquinoline (complete inhibition at 10 mM); dithiothreitol (25% inhibition at 10 mM); L-cysteine (40% inhibition at 10 mM); p-chloromercuribenzoate (strong inhibition)
KM: 0.1 mM for NADP+; 0.34 mM for NADPH; 0.67 mM for dihydroxyacetone; 51 mM for glycerol
Specific activity: 15.7 µmol/min/mg
Source tissue: culture condition:dihydroxyacetone-grown cell; culture condition:glycerol-grown cell
Subunits: dimer (1 * 30000 + 1 * 25000, SDS-PAGE)
Molecular weight: 25000 Da (1 * 30000 + 1 * 25000, SDS-PAGE); 30000 Da (1 * 30000 + 1 * 25000, SDS-PAGE); 57000 Da (gel filtration)
pH optimum: 6 (dihydroxyacetone reduction); 9.5 (glycerol oxidation)
Purification: to homogeneity, 1step chromatography
Names used: GDH4

Vasiliadis, G.E.; Sloan, J.; Marshall, J.H.; May, J.W. Glycerol and dihydroxyacetone metabolizing enzymes in fission yeasts of the genus Schizosaccharomyces (1987), Arch. Microbiol., 147, 263-267.
Organisms: Schizosaccharomyces octosporus, Schizosaccharomyces slooffiae, Schizosaccharomyces pombe
Protein: low levels of activity [Schizosaccharomyces octosporus, Schizosaccharomyces slooffiae]
Natural substrates and products: glycerol + NADP+ -> dihydroxyacetone + NADPH + H+ [Schizosaccharomyces pombe, Schizosaccharomyces octosporus, Schizosaccharomyces slooffiae]
Cofactors: NADP+ (can not be replaced by NAD+) [Schizosaccharomyces pombe, Schizosaccharomyces octosporus, Schizosaccharomyces slooffiae]
Specific activity: 0.54 µmol/min/mg [Schizosaccharomyces pombe]; 0.67 µmol/min/mg [Schizosaccharomyces pombe]
Source tissue: culture condition:dihydroxyacetone-grown cell [Schizosaccharomyces octosporus, Schizosaccharomyces slooffiae]; culture condition:dihydroxyacetone-grown cell (induction of enzyme synthesis by growth in glycerol- or dihydroxyacetone-containing media) [Schizosaccharomyces pombe]; culture condition:glycerol-grown cell [Schizosaccharomyces octosporus, Schizosaccharomyces slooffiae]; culture condition:glycerol-grown cell (induction of enzyme synthesis by growth in glycerol- or dihydroxyacetone-containing media) [Schizosaccharomyces pombe]

Amotz-Ben, A.; Avron, M. NADP specific dihydroxyacetone reductase from Dunaliella parva (1973), FEBS Lett., 29, 153-155.
Organisms: Dunaliella parva
Natural substrates and products: glycerol + NADP+ <=> dihydroxyacetone + NADPH + H+ (low affinity for glycerol and high affinity for dihydroxyacetone promotes synthesis and accumulation of glycerol as the major osmotic regulator of the cell)
Substrates and products: 1,2-ethanediol + NADP+ <=> hydroxyacetaldehyde + NADPH (0.3% of the activity compared to glycerol); 1,2-propanediol + NADP+ <=> hydroxyacetone + NADPH (10% of the activity compared to glycerol); 2,3-butanediol + NADP+ <=> 3-hydroxybutan-2-one + NADPH (12% of the activity compared to glycerol); dihydroxyacetonephosphate + NADPH -> glycerol 3-phosphate + NADP+ (very low activity); iso-erythritol + NADP+ <=> ? + NADPH (0.9% of the activity compared to glycerol); L-glyceraldehyde + NADPH -> L-glycerol + NADP+ (very low activity); L-ribulose + NADPH -> ? + NADP+ (very low activity); meso-erythritol + NADP+ <=> ? + NADPH (0.4% of the activity compared to glycerol); methylglyoxal + NADPH -> 2-hydroxypropanal + NADP+ (very low activity); sedoheptulose + NADPH -> ? + NADP+ (very low activity)
Cofactors: NADP+ (can not be replaced by NAD+)
KM: 0.004 mM for NADPH; 0.015 mM for NADP+; 0.8 mM for dihydroxyacetone; 1400 mM for glycerol
Source tissue: culture condition:dihydroxyacetone-grown cell; culture condition:glycerol-grown cell
pH optimum: 7.5 (dihydroxyacetone reduction); 9 (glycerol oxidation)

Van Laere, A. Purification and properties of an NADPH-dependent dihydroxyacetone reductase from Phycomyces spores (1985), FEMS Microbiol. Lett., 30, 377-381.
Organisms: Phycomyces blakesleeanus
Natural substrates and products: glycerol + NADP+ <=> dihydroxyacetone + NADPH + H+ (involved in synthesis of glycerol during early spore germination)
Substrates and products: dihydroxyacetonephosphate + NADPH -> glycerol 3-phosphate + NADP+ (very low activity); L-arabitol + NADP+ -> ? + NADPH (11% of the activity compared to glycerol); L-glyceraldehyde + NADPH -> L-glycerol + NADP+ (very low activity); meso-erythritol + NADP+ <=> ? + NADPH (35% of the activity compared to glycerol)
Cofactors: NADP+ (can not be replaced by NAD+)
Inhibitors (-): KCl (inhibition above 100 mM); Mg2+ (40% inhibition at 5 mM); Mn2+ (25% inhibition at 5 mM)
KM: 0.01 mM for NADPH; 0.167 mM for NADP+; 3.9 mM for dihydroxyacetone; 2437 mM for glycerol
Specific activity: 31.1 µmol/min/mg
Source tissue: sporangiospore
Subunits: monomer (1 * 39000, SDS-PAGE)
Molecular weight: 34000-39000 Da (gel filtration, SDS-PAGE); 39000 Da (1 * 39000, SDS-PAGE)
pH optimum: 6-6.5 (dihydroxyacetone reduction); 9.4 (glycerol oxidation)
Purification: to homogeneity, chromatography techniques

Kong, Y.C.; May, J.W.; Marshall, J.H. Glycerol oxidation and triose reduction by pyridine nucleotide-linked enzyme in the fission yeast Schizosaccharomyces pombe (1985), J. Gen. Microbiol., 131, 1571-1579.
Organisms: Schizosaccharomyces pombe, Schizosaccharomyces pombe 972h-
Natural substrates and products: glycerol + NADP+ -> dihydroxyacetone + NADPH + H+ [Schizosaccharomyces pombe, Schizosaccharomyces pombe 972h-]
Cofactors: NADP+ (can not be replaced by NAD+) [Schizosaccharomyces pombe]
Specific activity: 0.73 µmol/min/mg [Schizosaccharomyces pombe]
Source tissue: culture condition:dihydroxyacetone-grown cell [Schizosaccharomyces pombe]; culture condition:glycerol-grown cell [Schizosaccharomyces pombe]
Thermal stability: 60 °C (little loss of activity) [Schizosaccharomyces pombe]; 70 °C (complete inactivation) [Schizosaccharomyces pombe]
Purification: partial [Schizosaccharomyces pombe]
Names used: GDH4 [Schizosaccharomyces pombe]

Liepins, J.; Kuorelahti, S.; Penttilae, M.; Richard, P. Enzymes for the NADPH-dependent reduction of dihydroxyacetone and D-glyceraldehyde and L-glyceraldehyde in the mould Hypocrea jecorina (2006), FEBS J., 273, 4229-4235.
Organisms: Trichoderma reesei
Protein: gld2 (Q0GYU4) (also known as hypocrea jecorina)
Substrates and products: dihydroxyacetone + NADPH + H+ => glycerol + NADP
Cofactors: NADPH
KM: 0.05 mM for NADPH (pH 7.0, 30°C); 0.11 mM for NADP+ (pH 9.5, 30°C); 1 mM for dihydroxyacetone (pH 7.0, 30°C); 350 mM for glycerol (pH 9.5, 30°C)
Molecular weight: 35660 Da
Cloning: expressed in Saccharomyces cerevisiae
Names used: GLD2

Adachi, O.; Ano, Y.; Shinagawa, E.; Matsushita, K. Purification and properties of two different dihydroxyacetone reductases in Gluconobacter suboxydans grown on glycerol (2008), Biosci. Biotechnol. Biochem., 72, 2124-2132.
Organisms: Gluconobacter oxydans, Gluconobacter oxydans IFO 3255
Substrates and products: dihydroxyacetone + NADH + H+ <=> glycerol + NAD+ (less than 10% of the enzyme activity of NADPH-DHAR with NADPH is observed with NADH) [Gluconobacter oxydans, Gluconobacter oxydans IFO 3255]; dihydroxyacetone + NADPH + H+ <=> glycerol + NADP+ [Gluconobacter oxydans, Gluconobacter oxydans IFO 3255]
Cofactors: NADPH (dependent on) [Gluconobacter oxydans]
KM: 0.0083 mM for dihydroxyacetone (at pH 6.5, in 50 mM potassium phosphate buffer, at 25°C) [Gluconobacter oxydans]
Specific activity: 0.06 µmol/min/mg (crude extract, at 25°C) [Gluconobacter oxydans]; 13.71 µmol/min/mg (after 228.5fold purification, at 25°C) [Gluconobacter oxydans]
Localisation: cytoplasm [Gluconobacter oxydans]
Molecular weight: 30000 Da (SDS-PAGE) [Gluconobacter oxydans]
Purification: DEAE-cellulose column chromatography, hydroxyapatite column chromatography, BD Sepharose column chromatography, and DEAE-Sephadex A-50 gel filtration [Gluconobacter oxydans]
Names used: dihydroxyacetone reductase [Gluconobacter oxydans]; glycerol:NADP 2-oxidoreductase, dihydroxyacetone forming [Gluconobacter oxydans]; NADP-dependent GLDH [Gluconobacter oxydans]; NADPH-DHAR [Gluconobacter oxydans]

Chen, H.; Lu, Y.; Jiang, J.G. Comparative analysis on the key enzymes of the glycerol cycle metabolic pathway in Dunaliella salina under osmotic stresses (2012), PLoS ONE, 7, e37578.
Organisms: Dunaliella salina
Substrates and products: glycerol + NADP+ <=> dihydroxyacetone + NADPH + H+
Metals and ions: NaCl (forward reaction highest activity at 4.5 M, reverse reaction at 3.5 M)
Function: metabolism (under osmotic stress, G3pdh and Dhar play important roles in glycerol accumulation or degradation in Dunaliella for osmotic adjustment to respect to various salinities)
pH optimum: 7.4 (assay reverse reaction); 9.2 (assay forward reaction)
Names used: DHAR; dihydroxyacetone reductase

Hyskova, V.; Pliskova, V.; Cerveny, V.; Ryslava, H. NADP-dependent enzymes are involved in response to salt and hypoosmotic stress in cucumber plants (2017), Gen. Physiol. Biophys., 36, 247-258 .
Organisms: Cucumis sativus
Cofactors: NADPH
Expression: up-regulated (activity increases at the beginning of salt stress, up to 1.9fold increase. Hypoosmotic stress also induces the activity)
Source tissue: leaf
pH optimum: 7.8 (assay at)
Temperature optimum: 20 °C (assay at)
Names used: glycerol-2-DH; NADP-glycerol-2-dehydrogenase